Organisms with evidence: Nicotiana tabacum
Source: PlantCyc 17.0

Steps:
1. L-aspartate + dioxygen => H+ + 2-iminosuccinate + hydrogen peroxide (EC 1.4.3.16)
   enzyme: L-aspartate oxidase [Gossypium hirsutum], gene not recorded; inhibited by NAD+; evidence: PMID 6338879. Note: L-aspartate oxidase was partially purified from callus tissues of Gossypium hirsutum. The enzyme expressed high specificity towards L-aspartate and did not accept L-glutamate, D-aspartate or D- or L-alanine.
   enzyme: L-aspartate oxidase [Chlamydomonas reinhardtii], encoded by Cre12.g528450
   enzyme: L-aspartate oxidase [Arabidopsis thaliana], encoded by AT5G14760; evidence: PMID 16698895, 14977569. Note: The cDNA encoding L-aspartate oxidase (AO) has been identified in Arabidopsis thaliana using a genomic approach. The molecular function of the oxidative convertion of L-aspartate to iminoaspartete (synonym α-iminosuccinate) and hydrogen peroxide differs from EC 1.4.3.16 by not expressing deaminating activity, i.e. NH3 release. The enzyme activity was confirmed through functional complementation of L-aspartate oxidase deficient E. coli mutants (nadB-). Disruption of AO causes embryo-lethal phenotypes of Arabidopsis thaliana. The transformation of heterozygous plants with a constitutively expressed wild-type AO vector complemented the embryo-lethal phenotype of the homozygous allele.
2. 2-iminosuccinate + glycerone phosphate => quinolinate + 2 H2O + phosphate (EC 2.5.1.72)
   enzyme: quinolinate synthetase [Chlamydomonas reinhardtii], encoded by Cre06.g251450
   enzyme: quinolinate synthase [Arabidopsis thaliana], encoded by AT5G50210; evidence: PMID 16698895, 14977569. Note: The cDNA encoding quinolinate synthase (QS) has been identified in Arabidopsis thaliana using a genomic approach. The enzyme catalyzes the formation of quinolinate from iminoaspartate. The enzyme activity was confirmed through functional complementation of quinolinate synthase deficient E. coli mutants (nadA-). Disruption of QS causes embryo-lethal phenotypes of Arabidopsis thaliana. The transformation of heterozygous plants with a constitutively expressed wild-type QS vector complemented the embryo-lethal phenotype of the homozygous allele.
3. 5-phospho-α-D-ribose 1-pyrophosphate + quinolinate + 2 H+ => β-nicotinate D-ribonucleotide + pyrophosphate + CO2 (EC 2.4.2.19)
   enzyme: quinolinate phosphoribosyltransferase (decarboxylating) [Chlamydomonas reinhardtii], encoded by Cre02.g141200
   enzyme: quinolinate phosphoribosyltransferase [Arabidopsis thaliana], encoded by AT2G01350; evidence: PMID 16698895, 14977569. Note: The cDNA encoding quinolinate phosphoribosyltransferase (QPT) has been isolated in Arabidopsis thaliana using a genomic approach. The enzyme catalyzes the formation of nicotinate mononucleotide (NaMN) from iminoaspartate. Disruption of QPT causes embryo-lethal phenotypes of Arabidopsis thaliana. The transformation of heterozygous plants with a constitutively expressed wild-type QPT vector complemented the embryo-lethal phenotype of the homozygous allele.
   enzyme: quinolinate phosphoribosyltransferase (decarboxylating) [Nicotiana rustica], encoded by pRQPT1; evidence: PMID 11198422. Note: The cDNA encoding quinolinate phosphoribosyltransferase (QPRtase) has been isolated from seeds of Nicotiana rustica and its molecular function confirmed by functional complementation of QPRTase-deficient (nadC-) E. coli mutants. The enzyme catalyzes the transfer of phosphoribosylpyrophosphate (PRPP) to quinolinate forming the nicotinate mononucleotide under release of CO2 and pyrophosphate. The protein is almost identical to the QPRTase isolated from Nicotianum tabacum differing from each other at only seven amino acid residues.
   enzyme: quinolinate phosphoribosyltransferase (decarboxylating) [Nicotiana tabacum], encoded by pTQPT1; evidence: PMID 11198422. Note: The cDNA encoding quinolinate phosphoribosyltransferase (QPRtase) has been isolated from seeds of Nicotiana tabacum and its molecular function confirmed by functional complementation of QPRTase-deficient (nadC-) E. coli mutants. The enzyme catalyzes the transfer of phosphoribosylpyrophosphate (PRPP) to quinolinate forming the nicotinate mononucleotide under release of CO2 and pyrophosphate. QPRtase is mostly expressed in roots of Nicotiana tabacum and appears to be up-regulated upon wounding.
   enzyme: quinolinate phosphoribosyltransferase (decarboxylating) [Ricinus communis], gene not recorded; activated by Mg2+; inhibited by picolinate; evidence: PMID 4422841. Note: Quinolinate phosphoribosyltransferase (QPRtase) has been purified from cotyledons of etiolated castor bean (Ricinus communis) seedlings. The enzyme catalyzes the transfer of phosphoribosylpyrophosphate (PRPP) to quinolinate forming the nicotinate mononucleotide under release of CO2 and pyrophosphate. Inhibition experiments with substrate analogues underlined the importance of the 2- and 3-carboxyl group on the pyridine ring for substrate binding. Kinetic studies pointed to the existence of a ternary complex formed by the enzyme and the two substrates PRPP and quinolate.
4. β-nicotinate D-ribonucleotide + H2O => D-ribofuranose 5-phosphate + nicotinate + H+ (EC 3.2.2)
   enzyme: NaMN nucleosidase [Nicotiana tabacum], gene not recorded. Note: The enzyme activity of NaMN nucleosidase (synonym NaMN glycohydrolase - NaMN-Ghase) has been detected in roots and induced callus cultures of Nicotiana tabacum. The partially purified NaMN-Ghase from tobacco catalyzed the formation of nicotinate through hydrolysis of nicotinate mononucleotide (NaMN) with a considerable lower affinity than its counterpart in the pathway NMN nucleosidase (synonym NMN glycohydrolase). Although proposed that there may be only one nucleosidase present in the pathway accepting both substrates with different affinity experimental evidence rather points to the existence of two, independent enzymes. The observed high Km for the NaMN nucleosidase was discussed as a measure to prevent the complete depletion of the NaMN pool.
5. H+ + nicotinate + NADPH => 3,6-dihydronicotinate + NADP+
   no enzyme is linked to this step in the database
6. 3,6-dihydronicotinate + H+ => 1,2-dihydropyrimidine + CO2
   no enzyme is linked to this step in the database
7. 1,2-dihydropyrimidine + 1-methylpyrrolinium => 3,6-dihydronicotine + H+
   no enzyme is linked to this step in the database
8. 3,6-dihydronicotine + NADP+ => (S)-nicotine + NADPH + H+ (EC 1.1.1)
   no enzyme is linked to this step in the database
9. (S)-nicotine + a reduced [NADPH-hemoprotein reductase] + dioxygen => (S)-nornicotine + an oxidized [NADPH-hemoprotein reductase] + H2O + formaldehyde (EC 1.14.14)
   enzyme: nicotine demethylase [Nicotiana tabacum], encoded by CYP82E4v1; evidence: PMID 16192354. Note: Demethylation of nicotine forms nornicotine. Nornicotine formation in tobacco is undesired because it serves as a precursor of the carcinogen N'-nitrosonornicotine during the curing and process of tobacco. A nicotine N-demethylase, CYP82E4v1, was first identified from microarray analysis of nicotine converter lines versus non-converter lines. The involvement of this enzyme in converting nicotine to nornicotine was subsequently supported by transgenic expression of the gene in tobacco. The enzymatic activity of the protein was finally demonstrated by heterologously expressing the cDNA in yeast followed by enzyme assay.

Genes (9): Cre12.g528450, AT5G14760, Cre06.g251450, AT5G50210, Cre02.g141200, AT2G01350, pRQPT1, pTQPT1, CYP82E4v1

This is the pathway nicotine biosynthesis

Identifier: PWY-5316
Pathway class: Pyrrolidine, Piperidine and Pyridine Alkaloid Biosynthesis
Part of: superpathway of nicotine biosynthesis
Linked pathways: 1-methylpyrrolinium -> 1-methylpyrrolinium biosynthesis
Expected taxonomic range: Solanaceae
References: PMID 15604745, 16192354, 15734728

Summary:
Nicotine is the principal alkaloid in the leaves of commercially used tobacco (Nicotiana tabacum and Nicotiana rustica), where it functions as a defense compound. In the plant tissue nicotine is mostly present in the (S)-nicotine isomeric form, although tobacco smoke contains up to 10% of (R)-nicotine, probably due to racemization during combustion (in [PMID 15734728]). Nicotine is composed of a pyridine ring joined with an N-methylpyrrolidine ring. The pyridine ring is derived from an intermediate in NAD biosynthesis, most likely nicotinate. The pyrrolidine ring is derived from N-methyl-Δ1-pyrrolinium cation, a common intermediate for the tropane alkaloids that is derived from putrescine. Somewhat surprisingly, the condensation of the two rings to form nicotine is largely uncharacterized at this time. A pathway has been proposed based on several observations, for example, that a hydrogen is lost from C-6 of nicotinate when it is incorporated into nicotine, while all the other hydrogens remain intact. However, the individual steps in the pathway have not been characterized, and no enzymes have been purified. A generic "nicotine synthase" activity was detected in a crude enzyme preparation from Nicotiana tabacum supplemented with nicotinate and N-methyl-delta1-pyrrolinium chloride. Once formed, nicotine may be demethylated to nornicotine by a cytochrome P450 monooxygenase. Nornicotine formation in tobacco is undesired because it serves as a precursor of the carcinogen N'-nitrosonornicotine during the curing and processing of tobacco [PMID 16192354].
